MNXR177603: RXN-9908.c

Reaction: NADH (MNXM10) + H(+) (MNXM1) + O2 (MNXM735438) + 3-chlorotoluene (MNXM9995) = (3-Chlorophenyl)methanol (MNXM8104) + NAD(+) (MNXM8) + H2O (WATER)
Mass and charge balanced.
EC numbers: 1.14.13.-

The same reaction in each source database:
- ModelSEED rxn25927 (RXN-9908.c): NADH + O2 + H+ + 1-chloro-3-methylbenzene = H2O + NAD + 3-chlorobenzyl alcohol
